# SLC5A3
Organism: Homo sapiens
Identifier: P53794
Protein name: Sodium/myo-inositol cotransporter

Regulation collected from pathway and interaction resources:
- NFAT5 (Nuclear factor of activated T-cells 5) activates SLC5A3 [SPIKE; PMID 15522988]
- AR (Androgen receptor) regulates transcription of SLC5A3 [HTRIdb; PMID 20610535]

Intercellular roles and location: cell surface, extracellular, intracellular, plasma membrane, receptor, transmembrane, transporter